MNXR115197: mitogen-activated protein kinase

Reaction: a protein containing a phosphorylated (L-serine/L-threonine)-L-proline motif + H(+) + ADP = a protein containing an (L-serine/L-threonine)-L-proline motif + ATP
Mass and charge balanced.
Compounds:
- a protein containing a phosphorylated (L-serine/L-threonine)-L-proline motif (MNXM148837; metacycM:Protein-L-Ser-or-L-Thr-P-L-Pro), C8H10N2O6P*3, charge -2, SMILES [*]N[C@H](C(=O)N1CCC[C@H]1C([*])=O)C([*])OP(=O)([O-])[O-]
- H(+) (MNXM1; mnx:PROTON), H, charge 1, SMILES [H+]
- ADP (MNXM40333; chebi:456216), C10H12N5O10P2, charge -3, SMILES NC1=NC=NC2=C1N=CN2[C@@H]1O[C@H](COP(=O)([O-])OP(=O)([O-])[O-])[C@@H](O)[C@H]1O
- a protein containing an (L-serine/L-threonine)-L-proline motif (MNXM148838; metacycM:Protein-L-Ser-or-L-Thr-L-Pro), C8H11N2O3*3, charge 0, SMILES [*]N[C@H](C(=O)N1CCC[C@H]1C([*])=O)C([*])O
- ATP (MNXM3; chebi:30616), C10H12N5O13P3, charge -4, SMILES NC1=NC=NC2=C1N=CN2[C@@H]1O[C@H](COP(=O)([O-])OP(=O)([O-])OP(=O)([O-])[O-])[C@@H](O)[C@H]1O
EC numbers: 2.7.11.24 (mitogen-activated protein kinase)

The same reaction in each source database:
- MetaCyc 2.7.11.24-RXN: ATP + a protein containing an (L-serine/L-threonine)-L-proline motif => ADP + a protein containing a phosphorylated (L-serine/L-threonine)-L-proline motif + H+
